Relations of Homo sapiens OCRL in Comparative Toxicogenomics Database, through Pathway Commons
Gene-to-gene relations here were derived automatically, often by joining two papers through a shared chemical. They need not mean that one gene acts on the other.

OCRL has its expression controlled by PPARA [PMID 19710929].
OCRL has its state changed by ABCB1 [PMID 25728017, 28903495]; ALAD [PMID 16341691, 19515364, 20510440, 28903495, 30025905, 30081045]; ALDH2 [PMID 28212632, 28903495]; BACH1 [PMID 28903495, 36096218]; GCLM [PMID 25728017, 28903495]; GSTT1 [PMID 25728017, 28903495]; HECTD4 [PMID 28212632, 28903495]; MT2A [PMID 22005883, 28903495]; MYL2 [PMID 28212632, 28903495]; SLC11A2 [PMID 25483413, 28903495]; SLC4A7 [PMID 17687451, 28903495]; STIM1 [PMID 24953315, 28903495]; TRPC1 [PMID 24953315, 28903495]; VDR [PMID 19515364, 20692022, 23433214, 28903495].
OCRL is affected by Arsenic [PMID 25304211]; CGP 52608 [PMID 28238834]; Resveratrol [PMID 23557933]; acrylamide [PMID 32763439]; benzo[a]pyrene [PMID 27901495]; bisphenol A [PMID 33376534]; clothianidin [PMID 31626844]; copper(II) sulfate [PMID 19549813, 19789285]; ethyl methanesulfonate [PMID 23649840]; ivermectin [PMID 32959892]; lead(0) [PMID 19921347, 28903495]; methotrexate [PMID 17400583]; methyl methanesulfonate [PMID 23649840]; pirinixic acid [PMID 19710929]; sunitinib [PMID 31533062]; urethane [PMID 28818685]; valproic acid [PMID 23179753].
OCRL is in a complex with RORA.